Pathway: GMP biosynthesis
Organism: Salmonella agona (strain SL483)

Class: Purine metabolism

Sub-pathway: GMP from XMP (L-Gln route)
Step 1 of 1: GMP synthase [glutamine-hydrolyzing], gene guaA (SeAg_B2659), UniProt B5F185, EC 6.3.5.2
  XMP + L-glutamine + ATP + H2O = GMP + L-glutamate + AMP + diphosphate + 2 H(+) [RHEA:11680]
  Function: Catalyzes the synthesis of GMP from XMP.
  Evidence for the pathway: by sequence model
